An enzyme

Reaction
* butan-1-ol + 2 ferricytochrome c = butanal + 2 ferrocytochrome c + 2 H+

Reactions in KEGG
* 1-Butanol + Ferricytochrome c <=> Butanal + Ferrocytochrome c + H+ (R11343)

Substrates
* butan-1-ol; ferricytochrome c

Products
* butanal; ferrocytochrome c; H+

The enzyme described above: 1-butanol dehydrogenase (cytochrome c)
EC 1.1.2.9
Class: Oxidoreductases > Acting on the CH-OH group of donors > With a cytochrome as acceptor
Systematic name: butan-1-ol:ferricytochrome c oxidoreductase
Also called: BDH

Comment
* This periplasmic quinoprotein alcohol dehydrogenase, characterized from the bacterium Thauera butanivorans, is involved in butane degradation. It contains both pyrroloquinoline quinone (PQQ) and heme c cofactors. cf. EC 1.1.5.11, 1-butanol dehydrogenase (quinone).

Orthologs
* 1-butanol dehydrogenase (cytochrome c) (bdh, K20936)

History
* EC 1.1.2.9 created 2016

References
* Vangnai AS and Arp DJ. An inducible 1-butanol dehydrogenase, a quinohaemoprotein, is involved in the oxidation of butane by "Pseudomonas butanovora". Microbiology 147:745-56 (2001) PMID:11238982
* Vangnai AS et al. Two distinct alcohol dehydrogenases participate in butane metabolism by Pseudomonas butanovora. J Bacteriol 184:1916-24 (2002) PMID:11889098
* Vangnai AS et al. Roles for the two 1-butanol dehydrogenases of Pseudomonas butanovora in butane and 1-butanol metabolism. J Bacteriol 184:4343-50 (2002) PMID:12142403
